MNXR148663: UDP-alpha-D-galactose:(indol-3-yl)acetyl-myo-inositol 5-O-D-galactosyltransferase

Reaction: UDP (MNXM1102128) + H(+) (MNXM1) + 5-O-(Indol-3-ylacetyl-myo-inositol) D-galactoside (MNXM735228) = UDP-alpha-D-galactose (MNXM1104754) + Indole-3-acetyl-myo-inositol (MNXM1106759)
Mass and charge balanced.
EC numbers: 2.4.1.156 (indolylacetyl-myo-inositol galactosyltransferase)

The same reaction in each source database:
- KEGG R04334 (UDP-alpha-D-galactose:(indol-3-yl)acetyl-myo-inositol 5-O-D-galactosyltransferase): UDP-alpha-D-galactose + Indole-3-acetyl-myo-inositol <=> UDP + 5-O-(Indol-3-ylacetyl-myo-inositol) D-galactoside
